Organism: Homo sapiens

Complexes listed under this subunit:
1. [this subunit] x2 [PDB; PDB:8rov]

Subunit: CLEC6A